Organism: Saccharomyces cerevisiae S288C
Assembly: Heterotetramer

Components:
- TPK1 (cAMP-dependent protein kinase type 1, UniProt P06244), 1 copy
- TPK2 (cAMP-dependent protein kinase type 2, UniProt P06245), 1 copy
- BCY1 (cAMP-dependent protein kinase regulatory subunit, UniProt P07278), 2 copies

Evidence: biological system reconstruction evidence based on inference from background scientific knowledge used in manual assertion (ECO:0005547)
References: PMID 3037314

Complex: cAMP-dependent protein kinase complex variant 4
Complex Portal accession: CPX-572
Also called: PKA complex; cyclic AMP-dependent protein kinase complex

Inactive form of the cAMP-dependent protein kinase which assembles when cAMP concentrations are low. Exists as a tetramer composed of two catalytic subunits and two regulatory subunits. When cAMP concentrations are high, the nucleotide binds to the inhibitory BCY1 subunits, causing dissociation from and activation of the catalytic subunits.

Gene Ontology: cAMP-dependent protein kinase regulator activity (GO:0008603); cAMP-dependent protein kinase complex (GO:0005952)